Organism: Nitrosospira multiformis (strain ATCC 25196 / NCIMB 11849 / C 71)

Sub-pathway: D-alanine from L-alanine
Step 1 of 1: Alanine racemase, gene alr (Nmul_A2115), UniProt Q2Y763, EC 5.1.1.1
  L-alanine = D-alanine [RHEA:20249]
  Cofactors: pyridoxal 5'-phosphate
  Evidence for the pathway: by sequence model

Pathway: D-alanine biosynthesis (amino-acid biosynthesis) in Nitrosospira multiformis (strain ATCC 25196 / NCIMB 11849 / C 71).
